Fcnb (MGI:MGI:1341158)
Organism: Mus musculus
Type: Gene Ontology causal activity model

Annotated activities:
- Fcnb has carbohydrate derivative binding [direct assay: PMID 16328467]
- Fcnb has sialic acid binding [direct assay: PMID 16328467]